TUG1 (Homo sapiens): relations recorded in Comparative Toxicogenomics Database
Gene-to-gene relations here were derived automatically, often by joining two papers through a shared chemical. They need not mean that one gene acts on the other.

TUG1 has its expression controlled by INS [PMID 28628672].
TUG1 is affected by 3-isobutyl-1-methyl-7H-xanthine [PMID 28628672]; 4,4'-sulfonyldiphenol [PMID 28628672]; Glucose [PMID 32467232]; Selenium [PMID 19244175]; Vitamin E [PMID 19244175]; acrolein [PMID 32699268]; aflatoxin B1 [PMID 27153756]; alpha-pinene [PMID 32699268]; bisphenol A [PMID 28628672]; butanal [PMID 26079696]; cobalt dichloride [PMID 19320972]; coumestrol [PMID 19167446]; cyclosporin A [PMID 27989131]; dexamethasone [PMID 28628672]; doxorubicin [PMID 29803840, 30974157]; folic acid [PMID 17868486]; indometacin [PMID 28628672]; methylarsonous acid [PMID 23487506]; mono(2-ethyl-5-hydroxyhexyl) phthalate [PMID 29385630]; mono(2-ethylhexyl) phthalate [PMID 29385630]; ozone [PMID 32699268]; paracetamol [PMID 26690555]; trans-piceid [PMID 30974157]; volatile organic compound [PMID 32699268].